# BCR+PTPRC+CD22
Organism: Homo sapiens

Ligands in cell-cell communication lists:
1. LGALS9 (Galectin-9): listed by CellChatDB v2, CellPhoneDB v5; GALECTIN signalling; secreted signaling; Signaling by Galectin; ligand-receptor; PMID 30120235